glutamate synthase (NADPH)
Rhea reaction RHEA:15501

Enzyme classification: EC 1.4.1.13, glutamate synthase (NADPH)
Equation: 2 L-glutamate + NADP(+) = L-glutamine + 2-oxoglutarate + NADPH + H(+)
Left side:
- 2 x L-glutamate [L-glutamate(1−)]: CHEBI:29985; formula C5H8NO4, charge -1; SMILES [NH3+][C@@H](CCC(=O)[O-])C(=O)[O-]
- NADP(+) [NADP(3−)]: CHEBI:58349; formula C21H25N7O17P3, charge -3; SMILES NC(=O)c1ccc[n+]([C@@H]2O[C@H](COP(=O)([O-])OP(=O)([O-])OC[C@H]3O[C@@H](n4cnc5c(N)ncnc54)[C@H](OP(=O)([O-])[O-])[C@@H]3O)[C@@H](O)[C@H]2O)c1
Right side:
- L-glutamine [L-glutamine zwitterion]: CHEBI:58359; formula C5H10N2O3, charge 0; SMILES NC(=O)CC[C@H]([NH3+])C(=O)[O-]
- 2-oxoglutarate [2-oxoglutarate(2−)]: CHEBI:16810; formula C5H4O5, charge -2; SMILES O=C([O-])CCC(=O)C(=O)[O-]
- NADPH [NADPH(4−)]: CHEBI:57783; formula C21H26N7O17P3, charge -4; SMILES NC(=O)C1=CN([C@@H]2O[C@H](COP(=O)([O-])OP(=O)([O-])OC[C@H]3O[C@@H](n4cnc5c(N)ncnc54)[C@H](OP(=O)([O-])[O-])[C@@H]3O)[C@@H](O)[C@H]2O)C=CC1
- H(+) [hydron]: CHEBI:15378; formula H, charge 1; SMILES [H+]
Reaction SMILES (left to right): [NH3+][C@@H](CCC(=O)[O-])C(=O)[O-].[NH3+][C@@H](CCC(=O)[O-])C(=O)[O-].NC(=O)C1=CC=C[N+]([C@@H]2O[C@H](COP(=O)([O-])OP(=O)([O-])OC[C@H]3O[C@@H](N4C=NC5=C4N=CN=C5N)[C@H](OP(=O)([O-])[O-])[C@@H]3O)[C@@H](O)[C@H]2O)=C1>>NC(=O)CC[C@H]([NH3+])C(=O)[O-].O=C([O-])CCC(=O)C(=O)[O-].NC(=O)C1=CN([C@@H]2O[C@H](COP(=O)([O-])OP(=O)([O-])OC[C@H]3O[C@@H](N4C=NC5=C4N=CN=C5N)[C@H](OP(=O)([O-])[O-])[C@@H]3O)[C@@H](O)[C@H]2O)C=CC1.[H+]
Status: approved, chemically balanced.
Gene Ontology function: GO:0004355 glutamate synthase (NADPH) activity
Cross-references: EcoCyc GLUTAMATESYN-RXN; MetaCyc GLUTAMATESYN-RXN; M-CSA M0304; KEGG R00114
Comment: Multi-step reaction: RHEA:15889 and RHEA:11612

Enzymes curated in Swiss-Prot (18 proteins, 13 organisms):
- Escherichia coli (strain K12): gltB, Glutamate synthase [NADPH] large chain (P09831; experimental; PMID:4565085); gltD, Glutamate synthase [NADPH] small chain (P09832; experimental; PMID:4565085)
- Halomonas elongata (strain ATCC 33173 / DSM 2581 / NBRC 15536 / NCIMB 2198 / 1H9): gltD, Glutamate synthase [NADPH] small chain (E1V8I0; experimental; PMID:28081159); gltB, Glutamate synthase [NADPH] large chain (E1V8I1; experimental; PMID:28081159)
- Archaeoglobus fulgidus (strain ATCC 49558 / DSM 4304 / JCM 9628 / NBRC 100126 / VC-16): gltB, Archaeal glutamate synthase [NADPH] (O29309; by similarity)
- Azospirillum brasilense: gltB, Glutamate synthase [NADPH] large chain (Q05755); gltD, Glutamate synthase [NADPH] small chain (Q05756)
- Bacillus subtilis (strain 168): gltB, Glutamate synthase [NADPH] small chain (O34399); gltA, Glutamate synthase [NADPH] large chain (P39812)
- Cereibacter sphaeroides (Rhodobacter sphaeroides): gltD, Putative glutamate synthase [NADPH] small chain (O08340)
- Dehalococcoides mccartyi (strain ATCC BAA-2266 / KCTC 15142 / 195) (Dehalococcoides ethenogenes (strain 195)): gltB, Archaeal-type glutamate synthase [NADPH] (Q3Z7F6; by similarity)
- Methanocaldococcus jannaschii (strain ATCC 43067 / DSM 2661 / JAL-1 / JCM 10045 / NBRC 100440) (Methanococcus jannaschii): MJ1351, Archaeal glutamate synthase [NADPH] (Q58746)
- Mycobacterium tuberculosis (strain ATCC 25618 / H37Rv): gltB, Glutamate synthase [NADPH] large chain (P96218); gltD, Glutamate synthase [NADPH] small chain (P9WN19)
- Mycobacterium tuberculosis (strain CDC 1551 / Oshkosh): gltD, Glutamate synthase [NADPH] small chain (P9WN18)
- Thermotoga maritima (strain ATCC 43589 / DSM 3109 / JCM 10099 / NBRC 100826 / MSB8): gltB, Archaeal-type glutamate synthase [NADPH] (Q9WYM8; by similarity)
- Thermotoga neapolitana (strain ATCC 49049 / DSM 4359 / NBRC 107923 / NS-E): gltB, Archaeal-type glutamate synthase [NADPH] (B9KBQ2; by similarity)
- Thermotoga sp. (strain RQ2): gltB, Archaeal-type glutamate synthase [NADPH] (B1L993; by similarity)

Literature: PMID:11331018, PMID:5420057, PMID:10357231, PMID:4565085
